STRING protein-protein interaction networks for the differentially methylated circadian pathways-related genes in HS
DNA methylation patterns of circadian and ultradian genes are altered in the peripheral blood of patients with hidradenitis suppurativa. Uppala Radhakrishna, et al. Front Immunol. 2024;15(NA). PMC11635105, F4

STRING protein-protein interaction networks for the differentially methylated circadian pathways-related genes in HS. The STRING network enables the assessment and integration of protein-protein interactions, both directly (physical) and indirectly (functional). Colored lines between proteins designate different types of interactions. Different colored lines represent different types of evidence used to predict associations. Red lines indicate fusion evidence; green lines, neighborhood evidence; blue lines, cooccurrence evidence; purple lines, experimental evidence; yellow lines, text mining evidence; light blue lines, database evidence; black lines, co-expression evidence

Possible Homo sapiens genes, matched automatically to the figure's text: PELO, AGA, CSTF3
